Transcription factor: FOS (Fos proto-oncogene, AP-1 transcription factor subunit)
Organism: Homo sapiens
Source: CollecTRI
Content: signed transcription factor to target gene interactions collected from curated and text-mined resources

Activated targets (123):
- IL18 (interleukin 18): CytReg, ExTRI; PMID 10975835, 15543578
- VEGFD (vascular endothelial growth factor D): ExTRI, NTNU curated, TRRUST; PMID 19136250, 23157741
- IL1A (interleukin 1 alpha): CytReg, DoRothEA-A, HTRI, TRRUST; PMID 8688489
- CD44 (CD44 molecule (IN blood group)): ExTRI, NTNU curated; PMID 10657993
- BMP2 (bone morphogenetic protein 2): ExTRI, GEREDB; PMID 18495116, 19009553
- MIR206 (microRNA 206): GEREDB; PMID 19721712
- NTS (neurotensin): GEREDB, TRRUST; PMID 7675173, 7791794, 7804603, 7914659, 8182549
- FASN (fatty acid synthase): ExTRI, NTNU curated; PMID 23135268
- HSPH1 (heat shock protein family H (Hsp110) member 1): TRRUST; PMID 20188076
- WEE1 (WEE1 G2 checkpoint kinase): ExTRI, NTNU curated; PMID 11500387, 16000406
- EPHX2 (epoxide hydrolase 2): ExTRI, NTNU curated; PMID 17495027
- FAS (Fas cell surface death receptor): TRRUST; PMID 10903433
- SRR (serine racemase): TRRUST; PMID 15681805
- ITGAX (integrin subunit alpha X): ExTRI, NTNU curated; PMID 8649434
- EZR (ezrin): ExTRI, GEREDB, TRRUST; PMID 19164283
- STAR (steroidogenic acute regulatory protein): DoRothEA-A, ExTRI, SIGNOR, TRRUST; PMID 11911955, 14673133, 18974265, 19022561, 19150388
- IL10 (interleukin 10): CytReg; PMID 17237407, 25567680
- JUNB (JunB proto-oncogene, AP-1 transcription factor subunit): ExTRI, GEREDB; PMID 8065354, 9454625
- HCST (hematopoietic cell signal transducer): ExTRI, NTNU curated; PMID 18097042
- MMP3 (matrix metallopeptidase 3): ExTRI, GEREDB, TRRUST; PMID 20609072, 23608488, 8921230, 8957070, 9334186
- BCL2 (BCL2 apoptosis regulator): ExTRI, GEREDB; PMID 10651227, 19079363
- EDN1 (endothelin 1): ExTRI, NTNU curated; PMID 1918021, 21239258
- HSPB2 (heat shock protein family B (small) member 2): GEREDB; PMID 8796125
- CASP9 (caspase 9): TRRUST; PMID 20188076
- FMO4 (flavin containing dimethylaniline monoxygenase 4): TRRUST; PMID 20188076
- ODC1 (ornithine decarboxylase 1): ExTRI, GEREDB; PMID 8101634
- SERPINB5 (serpin family B member 5): NTNU curated; PMID 2124518
- SOX7 (SRY-box transcription factor 7): TRRUST; PMID 22171135
- NEFL (neurofilament light chain): TRRUST; PMID 8180132
- CREM (cAMP responsive element modulator): TRRUST; PMID 21757709
- EGFR (epidermal growth factor receptor): ExTRI, NTNU curated; PMID 10803405
- RB1 (RB transcriptional corepressor 1): ExTRI, NTNU curated; PMID 7872673
- CXCL16 (C-X-C motif chemokine ligand 16): CytReg, GEREDB; PMID 15890643
- SIRT6 (sirtuin 6): ExTRI, NTNU curated; PMID 23041974
- RELB (RELB proto-oncogene, NF-kB subunit): NTNU curated; PMID 15596805
- IFNG (interferon gamma): CytReg, ExTRI; PMID 12432566, 12842891, 16713974, 19285436, 7759501, 8756632
- FOSB (FosB proto-oncogene, AP-1 transcription factor subunit): ExTRI, GEREDB; PMID 1741260, 22349397
- SP3 (Sp3 transcription factor): TFactS; PMID 18342022
- IL4 (interleukin 4): CytReg; PMID 10772943, 7665092, 9133600
- SOCS3 (suppressor of cytokine signaling 3): ExTRI, NTNU curated; PMID 17609438, 18571793
- NR4A1 (nuclear receptor subfamily 4 group A member 1): ExTRI, GEREDB, NTNU curated; PMID 20847229, 7969116, 8713950
- CD14 (CD14 molecule): GEREDB; PMID 18974019
- TNF (tumor necrosis factor): CytReg, ExTRI; PMID 10837498, 12057991, 16834785, 19026727, 19285436, 22322974, 2506186, 25567680, 9030359
- TIMP1 (TIMP metallopeptidase inhibitor 1): ExTRI, NTNU curated; PMID 12525489, 15777790, 2159816, 8601460, 9478976
- CCL5 (C-C motif chemokine ligand 5): CytReg, ExTRI; PMID 19828633
- SPHK1 (sphingosine kinase 1): ExTRI, NTNU curated; PMID 24342046
- MMP9 (matrix metallopeptidase 9): ExTRI, GEREDB, NTNU curated, TRRUST; PMID 10935492, 11774399, 12032150, 15319566, 16554298, 16882662, 18809380, 21047770, 21238464, 21474819, 21940623, 23176293 and 4 more
- CCL15 (C-C motif chemokine ligand 15): CytReg; PMID 16364464
- MDM2 (MDM2 proto-oncogene): ExTRI, GEREDB; PMID 10348347, 12173040
- IL3 (interleukin 3): CytReg, ExTRI; PMID 1571552, 7579683, 8454603
- NPY (neuropeptide Y): ExTRI, GEREDB, TRRUST; PMID 15157984, 8036020
- IL1RN (interleukin 1 receptor antagonist): CytReg; PMID 11933077
- VGF (VGF nerve growth factor inducible): ExTRI, NTNU curated; PMID 24646654
- IL31 (interleukin 31): CytReg; PMID 25595785
- HDC (histidine decarboxylase): ExTRI, GEREDB; PMID 9142914
- CCK (cholecystokinin): TRRUST; PMID 1360635, 7693011
- DDIT3 (DNA damage inducible transcript 3): TRRUST; PMID 20188076
- TH (tyrosine hydroxylase): ExTRI, NTNU curated, TFactS; PMID 12181441, 1383560, 19912882, 7909583, 9729288
- BRCA1 (BRCA1 DNA repair associated): ExTRI, NTNU curated; PMID 16229810
- SERPINE1 (serpin family E member 1): ExTRI, NTNU curated; PMID 11223948, 12390531, 8917435
- SERPINB2 (serpin family B member 2): ExTRI, NTNU curated; PMID 22334683
- ICAM1 (intercellular adhesion molecule 1): ExTRI, GEREDB; PMID 11356008, 9218873
- PADI3 (peptidyl arginine deiminase 3): ExTRI, NTNU curated; PMID 18923650
- PLAUR (plasminogen activator, urokinase receptor): DoRothEA-A, ExTRI, NTNU curated, TRRUST; PMID 10471035, 8798512
- UGCG (UDP-glucose ceramide glucosyltransferase): ExTRI, GEREDB; PMID 18784083
- CDK5 (cyclin dependent kinase 5): ExTRI, GEREDB; PMID 12763101, 22349397, 23941877
- CTSK (cathepsin K): ExTRI, GEREDB; PMID 17897792
- TXNIP (thioredoxin interacting protein): ExTRI, NTNU curated; PMID 18848838
- CYP1A2 (cytochrome P450 family 1 subfamily A member 2): ExTRI, GEREDB, TRRUST; PMID 12135113
- GAL (galanin and GMAP prepropeptide): GEREDB; PMID 9425013
- CCL20 (C-C motif chemokine ligand 20): GEREDB; PMID 19350575
- MMP1 (matrix metallopeptidase 1): DoRothEA-A, ExTRI, HTRI, NTNU curated, TRRUST; PMID 10684971, 10914841, 11665970, 15090544, 15467742, 16380175, 19028685, 20463008, 9334186
- TNFSF13B (TNF superfamily member 13b): ExTRI, NTNU curated; PMID 22537850
- PDGFA (platelet derived growth factor subunit A): GEREDB; PMID 1333990
- MMP13 (matrix metallopeptidase 13): ExTRI, NTNU curated; PMID 10779518, 11641401, 12460732, 14575638, 19038372, 19126648
- F3 (coagulation factor III, tissue factor): ExTRI, NTNU curated; PMID 14603525, 15201277, 7547979, 7615158, 9081693
- HSD3B2 (hydroxy-delta-5-steroid dehydrogenase, 3 beta- and steroid delta-isomerase 2): SIGNOR; PMID 19022561
- VEGFA (vascular endothelial growth factor A): ExTRI, NTNU curated; PMID 11353786, 12163680
- IL27 (interleukin 27): CytReg, ExTRI, NTNU curated; PMID 21482740
- JUN (Jun proto-oncogene, AP-1 transcription factor subunit): ExTRI, NTNU curated; PMID 11736649
- ERCC4 (ERCC excision repair 4, endonuclease catalytic subunit): ExTRI, TRRUST; PMID 20976523
- TP53 (tumor protein p53): ExTRI, NTNU curated, TRRUST; PMID 10348347
- HMOX1 (heme oxygenase 1): ExTRI, GEREDB; PMID 17277740, 17452746, 18689604, 20486760, 8774698, 8872603
- OXTR (oxytocin receptor): ExTRI, NTNU curated, TRRUST; PMID 10218980
- NQO1 (NAD(P)H quinone dehydrogenase 1): DoRothEA-A, ExTRI, GEREDB, HTRI, NTNU curated, TRRUST; PMID 8004128, 8065332, 8375015, 8962164, 9058597
- TRPM6 (transient receptor potential cation channel subfamily M member 6): GEREDB; PMID 18026717
- NOTCH2 (notch receptor 2): ExTRI, GEREDB; PMID 12208848, 20876509
- IL2 (interleukin 2): CytReg, ExTRI, GEREDB; PMID 10601992, 11260070, 11262396, 11385624, 11685114, 12432566, 1305903, 15170389, 1737937, 18725523, 1916630, 19181930 and 16 more
- CSF3 (colony stimulating factor 3): CytReg; PMID 22284418
- SPP1 (secreted phosphoprotein 1): ExTRI, NTNU curated; PMID 15790955, 16491116, 17360982, 17413042
- AFP (alpha fetoprotein): ExTRI, GEREDB, NTNU curated; PMID 1708774
- PTPRO (protein tyrosine phosphatase receptor type O): ExTRI, NTNU curated; PMID 22001392
- POMC (proopiomelanocortin): ExTRI, NTNU curated; PMID 1331087, 1663213, 7894465, 8592520, 8793851
- PDYN (prodynorphin): GEREDB; PMID 7568884, 7777163, 9037530, 9089206, 9116798, 9473689
- CYP19A1 (cytochrome P450 family 19 subfamily A member 1): SIGNOR; PMID 19022561
- MYC (MYC proto-oncogene, bHLH transcription factor): ExTRI, GEREDB, NTNU curated, TRRUST; PMID 11939505, 1696944, 20410304, 2139817, 21607323, 2463066, 2498162, 7654239, 8276360, 8490168, 9950153
- CYBA (cytochrome b-245 alpha chain): GEREDB; PMID 18309110
- BMP4 (bone morphogenetic protein 4): GEREDB; PMID 11044605
- ALOX12 (arachidonate 12-lipoxygenase, 12S type): GEREDB; PMID 10441514
- KLK6 (kallikrein related peptidase 6): ExTRI, NTNU curated; PMID 9495317
- IL5 (interleukin 5): CytReg, ExTRI, GEREDB; PMID 12452838, 15271374, 16373364, 17845581
- IL12B (interleukin 12B): CytReg, ExTRI; PMID 14688340, 15187114, 15270850, 19285436, 25567680
- PENK (proenkephalin): DoRothEA-A, ExTRI, GEREDB, NTNU curated; PMID 1828294, 2512642, 7477937, 7568884, 7894225, 8346209, 8632147, 9147818
- NGF (nerve growth factor): ExTRI, NTNU curated, TRRUST; PMID 2111020, 2849107, 8473354, 8717334, 9221899
- TGFB1 (transforming growth factor beta 1): CytReg, ExTRI; PMID 10206347, 10406964, 10770487, 11223948, 12711314, 12794825, 16246896, 16637060, 16730810, 16896927, 16978906, 1901652 and 4 more
- ACTA1 (actin alpha 1, skeletal muscle): DoRothEA-A, TRRUST; PMID 1460048
- CXCL8 (C-X-C motif chemokine ligand 8): CytReg, DoRothEA-A, ExTRI, HTRI, TRRUST; PMID 10969814, 11973337, 12218154, 12748173, 14686613, 15005855, 15057743, 15615716, 16818736, 16846747, 17586662, 18317936 and 5 more
- CCNA2 (cyclin A2): ExTRI, NTNU curated; PMID 9486962
- CSF2 (colony stimulating factor 2): CytReg, ExTRI; PMID 11509589, 12432566, 1900839, 7579683, 8135780, 8631792, 9028942, 9190901, 9862439
- FOSL1 (FOS like 1, AP-1 transcription factor subunit): ExTRI, GEREDB; PMID 15514944, 17371847, 8446579
- FGFBP1 (fibroblast growth factor binding protein 1): ExTRI, NTNU curated, TRRUST; PMID 10753873
- CCL2 (C-C motif chemokine ligand 2): CytReg, DoRothEA-A, ExTRI, GEREDB; PMID 12667961, 14752027, 16206198, 17424890, 18024959, 18443042, 19404962, 7602115, 8063765, 9558097
- DEFB103B (defensin beta 103B): GEREDB; PMID 19734018
- TF (transferrin): ExTRI, GEREDB, NTNU curated; PMID 10319327, 8835393
- SMAD7 (SMAD family member 7): ExTRI, TRRUST; PMID 15579469
- FSHB (follicle stimulating hormone subunit beta): ExTRI, NTNU curated; PMID 18653705, 21292826, 21659477, 23178797, 23275456, 23770611
- PTGS2 (prostaglandin-endoperoxide synthase 2): DoRothEA-A, ExTRI, HTRI, TRRUST; PMID 11278336, 12057991, 15772294, 17440114, 17556653, 8906578, 9620167
- IL23A (interleukin 23 subunit alpha): CytReg; PMID 19592489
- GAST (gastrin): ExTRI, NTNU curated; PMID 8997237
- VCAM1 (vascular cell adhesion molecule 1): GEREDB; PMID 9468519
- PES1 (pescadillo ribosomal biogenesis factor 1): ExTRI, NTNU curated; PMID 22860098
- TPSAB1 (tryptase alpha/beta 1): GEREDB, TFactS; PMID 16730810
- HBEGF (heparin binding EGF like growth factor): GEREDB; PMID 15761212

Repressed targets (30):
- BGLAP (bone gamma-carboxyglutamate protein): ExTRI, GEREDB, NTNU curated; PMID 10804019, 1749528, 2124710, 8828501, 9610372
- CCND1 (cyclin D1): ExTRI, NTNU curated, TRRUST; PMID 11287611, 14508521, 15282324, 15994929, 19847806, 20188076, 21474819, 22550166, 23157741, 9710644
- CDKN1A (cyclin dependent kinase inhibitor 1A): ExTRI, GEREDB; PMID 10891399, 11789587, 12087103, 12705898, 14755691, 16141357, 21864583
- CDX2 (caudal type homeobox 2): ExTRI, NTNU curated; PMID 9926923
- CFLAR (CASP8 and FADD like apoptosis regulator): ExTRI, NTNU curated; PMID 17332355, 17909052
- CLU (clusterin): DoRothEA-A, ExTRI, HTRI, TRRUST; PMID 10406964
- COL2A1 (collagen type II alpha 1 chain): GEREDB; PMID 10639331, 10914841
- CSF1 (colony stimulating factor 1): CytReg, ExTRI; PMID 1448070, 20869948, 24994901
- CYP17A1 (cytochrome P450 family 17 subfamily A member 1): ExTRI, GEREDB; PMID 17895316, 19850690, 20980388
- DSPP (dentin sialophosphoprotein): GEREDB; PMID 16541662
- FOS (Fos proto-oncogene, AP-1 transcription factor subunit): ExTRI, TRRUST; PMID 10050039, 10082538, 10319324, 10381381, 10891373, 11145955, 11389180, 11557580, 11701448, 11850800, 11950097, 12137955 and 67 more
- GH1 (growth hormone 1): ExTRI, NTNU curated; PMID 8226882
- IGFBP1 (insulin like growth factor binding protein 1): GEREDB; PMID 10375014
- IL6 (interleukin 6): CytReg, ExTRI; PMID 10037779, 10542237, 11028561, 11356008, 12667961, 18502099, 20351184, 24994901, 2511437, 25567680, 9671466
- JUND (JunD proto-oncogene, AP-1 transcription factor subunit): ExTRI, NTNU curated; PMID 9602173
- MYH6 (myosin heavy chain 6): NTNU curated; PMID 17720185
- MYL2 (myosin light chain 2): ExTRI, NTNU curated; PMID 1559244
- MYOD1 (myogenic differentiation 1): ExTRI, GEREDB; PMID 1313772, 8120060
- NFKB1 (nuclear factor kappa B subunit 1): TRRUST; PMID 20188076
- NPPA (natriuretic peptide A): ExTRI, GEREDB, NTNU curated, TRRUST; PMID 1530876, 19538471, 7721415, 8417355, 9403552
- NR3C1 (nuclear receptor subfamily 3 group C member 1): ExTRI, GEREDB, NTNU curated; PMID 2118106, 2169352, 8388998, 9657066
- PAX7 (paired box 7): GEREDB; PMID 14706339
- PCK1 (phosphoenolpyruvate carboxykinase 1): ExTRI, NTNU curated; PMID 1325459
- PCK2 (phosphoenolpyruvate carboxykinase 2, mitochondrial): GEREDB, TRRUST; PMID 1325459
- PDGFRA (platelet derived growth factor receptor alpha): ExTRI, NTNU curated; PMID 22322974
- PTH1R (parathyroid hormone 1 receptor): GEREDB; PMID 10639331
- SLC10A2 (solute carrier family 10 member 2): ExTRI, GEREDB, NTNU curated, TRRUST; PMID 12454857, 16890608, 24309182
- SPI1 (Spi-1 proto-oncogene): TRRUST; PMID 9988737
- TERT (telomerase reverse transcriptase): GEREDB; PMID 16135795
- TLR4 (toll like receptor 4): GEREDB; PMID 19001741

Targets with no sign in the literature, counted as activated by default (191):
- A2M: ExTRI; PMID 7876144
- AANAT: GEREDB; PMID 16687308
- ABCB1: ExTRI; PMID 10026303
- ACHE: ExTRI; PMID 7630631
- ACP5: ExTRI; PMID 15073183
- ACTB: ExTRI; PMID 1652755
- ADCYAP1: ExTRI; PMID 19342443, 24018543
- AFF2: ExTRI; PMID 23562910
- AGTR2 (angiotensin II receptor type 2): ExTRI; PMID 10222333
- AKR1B15: ExTRI; PMID 10775801
- ALAS2: ExTRI; PMID 12433930
- ALB: ExTRI; PMID 8114691
- APP: ExTRI; PMID 11677255
- AQP5: ExTRI; PMID 20522648
- AVP: ExTRI; PMID 16543367
- BATF3: TRRUST; PMID 12087103
- BCL2L1: TRRUST; PMID 16911523
- BLOC1S3: ExTRI; PMID 8627667
- BTK: ExTRI; PMID 8468470
- CA9: HTRI; PMID 11672442
- CALM1: ExTRI; PMID 10693946
- CCN1: ExTRI; PMID 2062642
- CCN2: GEREDB; PMID 20877562
- CCND2: ExTRI; PMID 10479451
- CCR5: ExTRI; PMID 9417081
- CD28: ExTRI; PMID 16785536
- CD2AP: ExTRI; PMID 19095050
- CD3E: ExTRI; PMID 1305903
- CD40LG: DoRothEA-A, HTRI, TRRUST; PMID 11160303
- CD69: ExTRI; PMID 11262396
- CDH1: ExTRI; PMID 7630631
- CDK4 (cyclin dependent kinase 4): ExTRI; PMID 8846917
- CEBPB: ExTRI, NTNU curated; PMID 8264594
- CFH: ExTRI; PMID 21920606
- CHGB: HTRI; PMID 20359597
- CHRNA2: ExTRI; PMID 11713282
- CIITA: ExTRI; PMID 20466061
- COL10A1: ExTRI, GEREDB; PMID 12210735
- COL3A1: ExTRI; PMID 1903195, 8206947
- CR2 (complement C3d receptor 2): ExTRI; PMID 22293205
- CRH: ExTRI; PMID 1663213, 17895291, 7894465, 8793851
- CRP: ExTRI, GEREDB, TRRUST; PMID 18292576, 23955082
- CRY1: ExTRI; PMID 16000406
- CRYGD: ExTRI; PMID 11842109
- CSF1R (colony stimulating factor 1 receptor): GEREDB; PMID 7664671
- CSN2: ExTRI; PMID 9195960
- CSNK2A1: ExTRI; PMID 1915270
- CSTA: DoRothEA-A, HTRI, TRRUST; PMID 9651321
- CTNND1: ExTRI; PMID 8707886
- CTSD: ExTRI; PMID 7786196
- CXCL12: ExTRI; PMID 17550983
- CXCL2: ExTRI; PMID 21507677
- CYP11B1: ExTRI; PMID 9746364
- CYP2C9 (cytochrome P450 family 2 subfamily C member 9): ExTRI; PMID 24830941
- CYP2J2: ExTRI; PMID 16008525, 20180943
- DBH: ExTRI, GEREDB, NTNU curated; PMID 9727025
- DCSTAMP: ExTRI; PMID 17402846, 19641137
- DHDDS: ExTRI; PMID 1417736
- DLD: ExTRI; PMID 1974651
- DMP1 (dentin matrix acidic phosphoprotein 1): ExTRI, NTNU curated; PMID 12489182
- DRD1 (dopamine receptor D1): ExTRI; PMID 15056714
- DYNC1H1: ExTRI; PMID 18309110
- E2F1: ExTRI, NTNU curated; PMID 22791811
- EFNA2: ExTRI; PMID 19299512
- EGF: ExTRI; PMID 21655091, 8609052, 9397987
- ERCC1: ExTRI; PMID 10228559
- ESR1: ExTRI; PMID 8114761
- ETS1 (ETS proto-oncogene 1, transcription factor): ExTRI, NTNU curated; PMID 1945412
- F7: ExTRI; PMID 22076613
- FAP: ExTRI; PMID 7942278
- FCER1G: ExTRI; PMID 22293205
- FGF2 (fibroblast growth factor 2): ExTRI; PMID 11557580
- FHIT: ExTRI; PMID 9413158
- FLT1: ExTRI; PMID 14741347
- FN1 (fibronectin 1): ExTRI, GEREDB, NTNU curated; PMID 10421838, 14611684, 24342046
- FOSL2: GEREDB; PMID 7862446
- FOXA1: TRRUST; PMID 22577344
- FOXC1: IntAct; PMID 25303530
- FOXO3: IntAct; PMID 24298014
- GAB2: ExTRI; PMID 15170389
- GCG: ExTRI; PMID 18446785
- GJA1: ExTRI; PMID 12064606, 17895291, 8606973
- GNRH1: ExTRI; PMID 24018543
- GPER1: ExTRI; PMID 22430216, 23274518
- GREB1: IntAct; PMID 25303530
- GRIK2: GEREDB; PMID 11925568
- GRP: ExTRI; PMID 8505325
- GSTK1: ExTRI; PMID 2112105, 8617242
- GSTP1: ExTRI, TRRUST; PMID 2112105, 8206948, 8702826
- HLA-E (major histocompatibility complex, class I, E): ExTRI; PMID 1652755
- HPCAL1: ExTRI; PMID 8016110
- HPGDS: ExTRI; PMID 8206948, 8617242
- HSPA5: ExTRI; PMID 10472808, 11719466
- IBSP: GEREDB, NTNU curated; PMID 22492284, 8837013
- IFNB1: ExTRI; PMID 11961557
- IGF1: ExTRI; PMID 7895910
- IGFBP7: ExTRI; PMID 1935903
- IL11 (interleukin 11): ExTRI; PMID 24036113
- IL13: CytReg; PMID 15494506
- IL1B: ExTRI; PMID 14686613, 20463008, 7679081, 7935377
- IL2RA: ExTRI; PMID 2124241
- IL7R: ExTRI; PMID 23157741
- ILK: ExTRI; PMID 16978906
- INS: ExTRI; PMID 12516092, 9270011
- IVL: ExTRI, NTNU curated; PMID 20006635
- KDM2B: ExTRI; PMID 21252908
- KIR3DL1: ExTRI; PMID 2111020
- KRT18: ExTRI; PMID 1696235
- LCK: ExTRI; PMID 8065316
- LDLR: GEREDB; PMID 7683421
- LHB: ExTRI; PMID 23770611
- LITAF: ExTRI; PMID 9632777
- LORICRIN: ExTRI; PMID 23163652
- LOXL4 (lysyl oxidase like 4): DoRothEA-A, HTRI; PMID 18586005
- LPL: ExTRI; PMID 11916942
- LRIG2: TRRUST; PMID 22721266
- MAF: DoRothEA-A, HTRI; PMID 21163924
- MAP2K1: ExTRI; PMID 15378603, 20299489, 24309182, 8548291
- MAPK14: ExTRI; PMID 10067858
- MAPRE2: ExTRI; PMID 2548844
- MAT2A: ExTRI; PMID 23588207
- MCAT: ExTRI; PMID 9070380
- MELTF: ExTRI, TRRUST; PMID 8836133
- MGMT: ExTRI; PMID 9731508
- MIR21: ExTRI; PMID 21273303, 23810250
- MMP7: ExTRI, NTNU curated, TRRUST; PMID 11774399, 22076613
- MRTFA: GEREDB; PMID 12944485
- MT1A: ExTRI, NTNU curated; PMID 14627804
- MT1E: ExTRI; PMID 9264325
- MYB: ExTRI, GEREDB, NTNU curated; PMID 3194397, 3462732
- MYOCD: ExTRI; PMID 15169892
- MYOG: ExTRI; PMID 1313772
- NAT1: DoRothEA-A, HTRI; PMID 12946272
- NECTIN2: ExTRI; PMID 16250013
- NELFE: ExTRI; PMID 9015187
- NF1: ExTRI; PMID 8938978
- NFATC1: ExTRI, NTNU curated; PMID 15073183, 23619911
- NFKBIA: ExTRI; PMID 8700518
- NOS2: ExTRI, GEREDB, TRRUST; PMID 12788789, 14565925, 14686613, 7679081, 8603591, 9776360
- NRF1: ExTRI; PMID 21233487
- NTF3 (neurotrophin 3): TRRUST; PMID 7733919
- PADI4: ExTRI, NTNU curated; PMID 2690103
- PCYT2: ExTRI; PMID 16049167
- PDHA1: TRRUST; PMID 8476854
- PDPN: ExTRI, NTNU curated; PMID 18757399
- PER1: ExTRI; PMID 17327493
- PGR: DoRothEA-A, ExTRI, HTRI, NTNU curated, TRRUST; PMID 12446585, 14684847, 16293641
- PIK3R3: ExTRI; PMID 23354733
- PIN1: ExTRI; PMID 16123044
- PLAGL1: GEREDB; PMID 16061485
- PLAT: ExTRI; PMID 3135941
- PLAU (plasminogen activator, urokinase): TRRUST; PMID 11774399
- POLR2F (RNA polymerase II, I and III subunit F): ExTRI; PMID 15226416
- POSTN: ExTRI; PMID 8191546
- PRDM1: GEREDB; PMID 15944271
- PRKACA: ExTRI; PMID 10535756, 1331087, 1663213
- PRKAR2B (protein kinase cAMP-dependent type II regulatory subunit beta): ExTRI; PMID 14500661
- PRKCE: ExTRI; PMID 12794082
- PRKCG: ExTRI; PMID 11698596, 7942278, 8504741, 8917435
- PSMC6: ExTRI; PMID 24069158
- PTPN6: ExTRI; PMID 9452499
- RAB11A: ExTRI; PMID 15972968
- RBFOX2: ExTRI; PMID 19939924
- RELA: ExTRI; PMID 16818736
- RHOA: ExTRI; PMID 10085083, 15068801
- S1PR1: ExTRI; PMID 23955082, 24342046
- SAR1B: ExTRI; PMID 16835357
- SERPINA3: GEREDB; PMID 10828073
- SFTPA1: GEREDB; PMID 20688121
- SGCA: ExTRI; PMID 23562910
- SLC26A3: ExTRI, NTNU curated; PMID 1700011, 22159277
- SMAD4: TRRUST; PMID 11854297
- SOD2 (superoxide dismutase 2): ExTRI; PMID 9067545
- SPRR3: TRRUST; PMID 9889002
- SPTBN1 (spectrin beta, non-erythrocytic 1): ExTRI; PMID 7568884
- SST: ExTRI, NTNU curated; PMID 1974651
- TCF3 (transcription factor 3): ExTRI; PMID 9632777
- TIMM17A: ExTRI; PMID 1741383
- TNFAIP6: ExTRI; PMID 7935377
- TNFSF4: ExTRI; PMID 1996093
- TOP3A: ExTRI; PMID 9610618
- TP53BP1: ExTRI; PMID 8524315, 8910340, 9448005
- TPSD1: ExTRI, NTNU curated; PMID 16730810
- TRAF6: ExTRI; PMID 17239241
- TUBB3: ExTRI; PMID 11713282
- UBE2B: ExTRI; PMID 10569923
- UPP1: ExTRI, NTNU curated; PMID 16537893
- USP7: ExTRI; PMID 8938978
- VIP: GEREDB; PMID 20688121
- VRK1: ExTRI; PMID 18286197
- ZFP36L1: ExTRI; PMID 7575462
